Pathway figure: Role IL-6 signaling in CCA inflammation-related epigenetic regulation
Paper: Aberrant DNA methylation profile in cholangiocarcinoma. Li Huang, et al. World J Gastrointest Pathophysiol. 2010 Jun 15;1(2):23-29. PMC3097943, F1
Automatic matches of the figure's words to Homo sapiens gene names (unchecked): EGFR, MAP3K8, DNMT1, STAT3, NF2, JAK1

Caption: The role IL-6 signaling in CCA inflammation-related epigenetic regulation. In CCA, the negative feedback of the IL-6 pathway is deficient owing to aberrant epigenetic silence of suppressors of cytokine signaling 3 (SOCS-3), which is mediated by the IL-6/STAT3 pathway to maintain gene promoter hypermethylated. Up-regulation of EGFR expression through decreasing its promoter methylation level mediated by undefined mechanisms. Moreover, overloaded IL-6 also increased let-7a expression via an undetermined mechanism, resulting in suppression of neurofibromatosis 2 (NF2) and subsequently increasing phosphorylated STAT3. Overloaded IL-6 in CCA can up-regulate expressions of two DNA methyltransferases, DNMT1 and HASJ4442, which leading to hypermethylation of the miR-370 gene promoter and abrogating suppressing effect of miR-370 on oncogenic mitogen-activated protein kinase kinase kinase 8 (MAP3K8).
